MNXR154059: Transport of 5-Hydroxyindoleacetate

Reaction: sulfate [side 1] + (5-hydroxyindol-3-yl)acetate [side 2] = sulfate [side 2] + (5-hydroxyindol-3-yl)acetate [side 1]
Mass and charge balanced. Transport between compartments.
Compounds:
- sulfate (MNXM58; chebi:16189), O4S, charge -2, SMILES O=S(=O)([O-])[O-]
- (5-hydroxyindol-3-yl)acetate (MNXM732179; chebi:62622), C10H8NO3, charge -1, SMILES O=C([O-])CC1=CNC2=C1C=C(O)C=C2

The same reaction in each source database:
- BiGG 5HOXINDOAtr (Transport of 5-Hydroxyindoleacetate): Sulfate [extracellular] + 5-Hydroxyindoleacetate [cytosol] = Sulfate [cytosol] + 5-Hydroxyindoleacetate [extracellular]
- VMH 5HOXINDOAtr: sulfate [cytosol] + 5-Hydroxyindoleacetate [extracellular] => 5-Hydroxyindoleacetate [cytosol] + sulfate [extracellular]
